threo-tetrahydrobiopterin biosynthesis

Organisms with evidence: Drosophila melanogaster, Homo sapiens, Escherichia coli str. K-12 substr. MG1655, Bacillus subtilis subsp. subtilis str. 168, Solanum lycopersicum, Arabidopsis thaliana, Plasmodium falciparum 3D7, Chlorobaculum tepidum
Source: MetaCyc
The source copy stores no step order; order and directions below are inferred from shared metabolites.

Reactions in order:
1. GTP + H2O => H+ + formate + 7,8-dihydroneopterin 3'-triphosphate (EC 3.5.4.16; GTP-CYCLOHYDRO-I-RXN)
   enzyme: GTP cyclohydrolase [Drosophila melanogaster], encoded by pu (CG9441); inhibited by Ca2+, Mn2+, Mg2+
   enzyme: GTP cyclohydrolase, gene not recorded (protein GTP cyclohydrolase I subunit)
   enzyme: GTP cyclohydrolase [Homo sapiens], encoded by GCH1 (P30793)
   enzyme: GTP cyclohydrolase, gene not recorded (protein GTP cyclohydrolase I subunit); inhibited by GTP (allosteric)
   enzyme: GTP cyclohydrolase I [Escherichia coli], encoded by folE (b2153); cofactors: Zn2+; activated by K+; inhibited by a tetrahydrobiopterin (allosteric), guanosine tetraphosphate (competitive), ADP (competitive), dTTP (competitive), UTP (competitive), phosphate (uncompetitive), dGTP (competitive), GDP (competitive), ATP (competitive); located in cytosol
   enzyme: GTP cyclohydrolase [Bacillus subtilis], encoded by folEA (BSU22780); located in cytosol
   enzyme: GTP cyclohydrolase I [Solanum lycopersicum], encoded by AY069920
   enzyme: GTP cyclohydrolase I [Arabidopsis thaliana], encoded by AF489530
2. 7,8-dihydroneopterin 3'-triphosphate => (6R)-6-pyruvoyl-5,6,7,8-tetrahydropterin + triphosphate (EC 4.2.3.12; 4.2.3.12-RXN)
   enzyme: 6-pyruvoyl-tetrahydropterin synthase [Drosophila melanogaster], encoded by pr (CG16784)
   enzyme: 6-pyruvoyltetrahydropterin synthase [Plasmodium falciparum 3D7], encoded by PTPS (C6KTB6)
   enzyme: 6-pyruvoyl tetrahydrobiopterin synthase [Homo sapiens], encoded by PTS (Q03393); activated by Mg2+ (allosteric), Zn2+ (allosteric)
3. (6R)-6-pyruvoyl-5,6,7,8-tetrahydropterin + NADPH + H+ => (6R)-6-lactoyl-5,6,7,8-tetrahydropterin + NADP+ (EC 1.1.1.220; 1.1.1.220-RXN)
   enzyme: 6-pyruvoyltetrahydropterin 2'-reductase, gene not recorded
4. (6R)-6-lactoyl-5,6,7,8-tetrahydropterin + NADPH + H+ => (6R)-L-threo-5,6,7,8-tetrahydrobiopterin + NADP+ (RXN-13223)
   enzyme: lactoyl-tetrahydropterin reductase [Chlorobaculum tepidum], encoded by CT0609

Genes (10): pu, GCH1, folE, folEA, AY069920, AF489530, pr, PTPS, PTS, CT0609

Identifier: PWY-6983
Pathway class: Tetrahydropterin Biosynthesis
Expected taxonomic range: Bacteroidetes/Chlorobi group; Cyanobacteriota
